Participants:
- preaustinoid A1: CHEBI:69026; formula C26H36O7, charge 0; SMILES C=C1[C@@]2(C)C[C@H]3[C@]4(C)CCC(=O)OC(C)(C)[C@H]4CC[C@]3(C)[C@]1(C(=O)OC)C(=O)[C@@](C)(O)C2=O
- 2-oxoglutarate [2-oxoglutarate(2−)]: CHEBI:16810; formula C5H4O5, charge -2; SMILES O=C([O-])CCC(=O)C(=O)[O-]
- O2 [dioxygen]: CHEBI:15379; formula O2, charge 0; SMILES O=O
- berkeleyone B: CHEBI:69025; formula C26H34O7, charge 0; SMILES C=C1[C@@]2(C)C[C@@H]3[C@](C)(CC=C4C(C)(C)OC(=O)CC[C@]43C)[C@]1(C(=O)OC)C(=O)[C@@](C)(O)C2=O
- succinate [succinate(2−)]: CHEBI:30031; formula C4H4O4, charge -2; SMILES O=C([O-])CCC(=O)[O-]
- CO2 [carbon dioxide]: CHEBI:16526; formula CO2, charge 0; SMILES O=C=O
- H2O [water]: CHEBI:15377; formula H2O, charge 0; SMILES O
Reaction SMILES (left to right): [H][C@@]12C[C@]3(C)C(=C)[C@@](C(=O)OC)(C(=O)[C@@](C)(O)C3=O)[C@@]1(C)CC[C@]1([H])C(C)(C)OC(=O)CC[C@@]21C.O=C([O-])CCC(=O)C(=O)[O-].O=O>>[H][C@@]12C[C@]3(C)C(=C)[C@@](C(=O)OC)(C(=O)[C@@](C)(O)C3=O)[C@@]1(C)CC=C1C(C)(C)OC(=O)CC[C@]12C.O=C([O-])CCC(=O)[O-].O=C=O.[H]O[H]
Status: approved, chemically balanced.

Enzymes curated in Swiss-Prot (1 proteins, 1 organisms):
- Penicillium brasilianum: prhA, Multifunctional dioxygenase prhA (A0A1E1FFL0; physiological direction left-to-right; experimental; PMID:27602587, PMID:29317628)

Literature: PMID:27602587

These participants make up RHEA:65184: preaustinoid A1 + 2-oxoglutarate + O2 = berkeleyone B + succinate + CO2 + H2O
